Hh signaling pathway ( Hedgehog signaling pathway )

Organism: Homo sapiens
Source: INOH (Pathway Commons 12) MI0026154; GO: smoothened signaling pathway (GO:0007224)

Sub-pathways:
- Secretory pathway of Hh ( Hedgehog signaling pathway ) (followed by: )
- Signaling with Hh ( Hedgehog signaling pathway )
- Signaling without Hh ( Hedgehog signaling pathway )

PMID: 17182898, 15803137, 15205520, 16516476, 17916724, 11731473, 16596340, 11257109, 19081070

Steps in order:

Step 1. Binding
Inputs: Ihog/Boi/Cdo/Boc [plasma membrane (integral to plasma membrane)] + Hh-Np {palmitoylated, cholesterol modified, fragment} [extracellular]
Outputs: Hh:Ihog/Boi/Cdo/Boc [plasma membrane]
Where:
  Ihog/Boi/Cdo/Boc: any of BOC, CDON, IMR_0002934
  Hh-Np: family of Homo sapiens DHH, SHH, IHH; Drosophila melanogaster hh
  Hh:Ihog/Boi/Cdo/Boc = complex of Hh-Np {palmitoylated, cholesterol modified, fragment}, Ihog/Boi/Cdo/Boc
PMID: 17303409, 17916724, 19040769, 19081070, 18794343, 16630821, 17182898, 18355756, 16678090

Participating genes (sub-pathways included) (30): BOC, BTRC, CDKN1A, CDKN1B, CDKN1C, CDKN2A, CDKN2B, CDKN2C, CDKN2D, CDON, CUL1, DHH, GLI1, GLI2, GLI3, GSK3B, HHAT, IGS_0000037, IHH, IMR_0002934, IMR_0100839, PRKACA, PRKACB, PRKACG, PTCH1, PTCH2, SHH, SKP1, SMO, SUFU
Drosophila melanogaster genes: Cul1, Pka-C1, Roc1a, SkpA, Su(fu), disp, hh, rasp, slmb, smo